Relations of Homo sapiens IGFBP7-AS1 in Comparative Toxicogenomics Database, through Pathway Commons

IGFBP7-AS1 is affected by cisplatin [PMID 27392435]; triclosan [PMID 30510588].